Protein glycosylation in Alouatta caraya (Black howler monkey)

Class: Protein modification

Member: Galactoside alpha-(1,2)-fucosyltransferase 1, gene FUT1, UniProt Q866E4, EC 2.4.1.69, 2.4.1.344
  a beta-D-galactosyl-(1->4)-N-acetyl-beta-D-glucosaminyl derivative + GDP-beta-L-fucose = an alpha-L-Fuc-(1->2)-beta-D-Gal-(1->4)-beta-D-GlcNAc derivative + GDP + H(+) [RHEA:50668]
  a ganglioside GA1 + GDP-beta-L-fucose => a ganglioside Fuc-GA1 + GDP + H(+) [RHEA:48320]
  a beta-D-Gal-(1->3)-beta-D-GlcNAc-(1->3)-beta-D-Gal-(1->4)-beta-D-Glc-(1<->1')-Cer(d18:1(4E)) + GDP-beta-L-fucose => alpha-L-fucosyl-(1->2)- beta-D-galactosyl-(1->3)-N-acetyl-beta-D-glucosaminyl-(1->3)-beta-D-galactosyl-(1->4)-beta-D-glucosyl-(1<->1')-N-acylsphing-4-enine + GDP + H(+) [RHEA:32175]
  a neolactoside nLc4Cer(d18:1(4E)) + GDP-beta-L-fucose => a neolactoside IV(2)-alpha-Fuc-nLc4Cer(d18:1(4E)) + GDP + H(+) [RHEA:48304]
  a ganglioside GM1 + GDP-beta-L-fucose => a ganglioside Fuc-GM1 + GDP + H(+) [RHEA:48292]
  beta-D-galactosyl-(1->3)-N-acetyl-D-galactosamine + GDP-beta-L-fucose => alpha-L-fucosyl-(1->2)-beta-D-galactosyl-(1->3)-N-acetyl-D-galactosamine + GDP + H(+) [RHEA:62964]
  Location: Golgi apparatus, Golgi stack membrane; Single-pass type II membrane protein
  Evidence for the pathway: by similarity
Member: N-acetyllactosaminide alpha-1,3-galactosyltransferase, gene GGTA1, UniProt A1YGR5, EC 2.4.1.87
  a beta-D-galactosyl-(1->4)-N-acetyl-beta-D-glucosaminyl derivative + UDP-alpha-D-galactose = an alpha-D-galactosyl-(1->3)-beta-D-galactosyl-(1->4)-N-acetyl-beta-D-glucosaminyl derivative + UDP + H(+) [RHEA:13013]
  Cofactors: Mn(2+)
  Location: Golgi apparatus, Golgi stack membrane; Single-pass type II membrane protein
  Evidence for the pathway: by similarity
